The One Electron Transmembrane Transfer Complex (TmcABCD) Family (TC 5.B.11)

Transporter Classification Database family. Class 5: Transmembrane Electron Carriers; subclass 5.B: Transmembrane 1-electron transfer carriers. Superfamily: Iron-Sulfur Protein (ISP) Superfamily. 2 transport systems.

5.B.11.1.1  Pentameric transmembrane electron flow carrier complex, TmcA2BCD. TmcA is an acidic periplasmic cytochrome c3 of 126 aas and 0 TMSs anchored to TmcC, TmcB is a ferridoxin/4Fe4S complex protein of 439 aas and 0 TMSs on the cytoplasmic side of the membrane, TmcC is a transmembrane protein of 219 aas and 5 TMSs, and TmcD is a cytochrome protein of 408 aas and 0 TMSs anchored to TmcC on the cytoplasmic side of the membrane. This complex trasfers electrons resulting from the periplasmic oxidation of H2 to the cytoplasmic reduction of sulfate (Pereira et al. 2006). TmcA shows weak similarity to a constituent of 5.B.3.1.1, TmcB shows similarity to a constituent of 3.D.7.1.1 and TmcC shows weak similarity to a constituent of 5.A.3.1.2, but TmcD does not show similarity to consitutents of other systems in TCDB.
Example: TmcABCD of Desulfovibrio vulgaris
Substrates: electron
Proteins: Q72FF1 - Acidic cytochrome c3 - Desulfovibrio vulgaris (strain Hildenborough / ATCC 29579 / DSM 644 / NCIMB 8303) - 1 TMS; Q72FF0 - Ferredoxin, 4Fe-4S, putative - Desulfovibrio vulgaris (strain Hildenborough / ATCC 29579 / DSM 644 / NCIMB 8303); Q72FE9 - Membrane protein, putative - Desulfovibrio vulgaris (strain Hildenborough / ATCC 29579 / DSM 644 / NCIMB 8303) - 5 TMS; Q72FE8 - Uncharacterized protein - Desulfovibrio vulgaris (strain Hildenborough / ATCC 29579 / DSM 644 / NCIMB 8303)

5.B.11.1.2  The three component TmcA1B1C1 electron transfer complex from sulfate-reducing bacteria, TmcA1,B1,C1 (Dörries et al. 2016). Transfers electrons from the periplasm to the cytoplasm for sulfate reduction.
Example: TmcA1B1C1 of Desulfococcus multivorans TmcA1, 132 aas with 1 N-terminal TMS, AOY57579, an acidic cytochrome c. TmcB1, 445 aas and 0 TMSs, AOY57578, a cytoplasmic iron-sulfur protein TmcC1, 219 aas and 5 TMSs, AOY57577, an uncharacterized protein of the Tmc complex
Proteins: AOY57579 - AOY57579.1 TmcA1: predicted tmc redox complex, acidic cyctchrome c, class III family protein - Desulfococcus multivorans - 1 TMS; AOY57578 - AOY57578.1 TmcB1: tmc redox complex, cytoplasmic iron-sulfur protein - Desulfococcus multivorans; AOY57577 - AOY57577.1 TmcC1: predicted tmc redox complex, uncharacterized membrane protein - Desulfococcus multivorans - 5 TMS